EC 2.1.2.1: glycine hydroxymethyltransferase (BRENDA) (part 3 of 11)
Reaction: 5,10-methylenetetrahydrofolate + glycine + H2O = tetrahydrofolate + L-serine

Protein in Oryctolagus cuniculus: studied in [Schirch 1980, Schirch 1968, Fujioka 1969, Akhtar 1972, El-Obeid 1973, Stover 1991, Akhtar 1975, Schirch 1982, Di Salvo 1998, Appaji Rao 2000, Ogawa 2000, Fu 2003a, Siglioccolo 2010, Chiba 2012]; SHMT1 (P07511) [Szebenyi 2004, Fu 2005]
Reaction and mechanism in Oryctolagus cuniculus: 5,10-methylenetetrahydrofolate + glycine + H2O = tetrahydrofolate + L-serine (mechanism) [Akhtar 1972, El-Obeid 1973, Stover 1991, Akhtar 1975, Schirch 1982, Ogawa 2000]; 5,10-methylenetetrahydrofolate + glycine + H2O = tetrahydrofolate + L-serine (stereochemistry) [Akhtar 1975, Schirch 1982]; 5,10-methylenetetrahydrofolate + glycine + H2O = tetrahydrofolate + L-serine (enzyme exhibits threonine aldolase activity (EC 4.1.2.5), but the two enzymes are distinct) [Ogawa 2000]
Natural substrates and products in Oryctolagus cuniculus: L-serine + tetrahydrofolate -> glycine + 5,10-methylenetetrahydrofolate + H2O [El-Obeid 1973, Ogawa 2000]; L-serine + tetrahydrofolate -> glycine + 5,10-methylenetetrahydrofolate + H2O (may play important role in central nervous system) [Schirch 1982]; L-serine + tetrahydrofolate -> glycine + 5,10-methylenetetrahydrofolate + H2O (enzyme is a component of thymidylate cycle) [Di Salvo 1998]; L-serine + tetrahydrofolate -> glycine + 5,10-methylenetetrahydrofolate + H2O (catalyzes interconversion of serine and glycine) [Di Salvo 1998]; L-serine + tetrahydrofolate -> glycine + 5,10-methylenetetrahydrofolate + H2O (enzyme plays a pivotal role in channelling metabolites between amino acid and nucleotide metabolism) [Appaji Rao 2000]; 5,10-methylenetetrahydrofolate + glycine + H2O -> tetrahydrofolate + L-serine [Chiba 2012]
Substrates and products in Oryctolagus cuniculus: L-serine + tetrahydrofolate <=> glycine + 5,10-methylenetetrahydrofolate + H2O [Schirch 1980, Fujioka 1969, Akhtar 1972, El-Obeid 1973, Akhtar 1975, Schirch 1982, Di Salvo 1998, Appaji Rao 2000]; L-serine + tetrahydrofolate -> glycine + 5,10-methylenetetrahydrofolate + H2O [Schirch 1968, Stover 1991, Fu 2005]; alpha-methylserine + tetrahydrofolate -> D-alanine + 5,10-methylenetetrahydrofolate (at high concentrations of enzyme) [Fujioka 1969]; alpha-methylserine + tetrahydrofolate -> D-alanine + 5,10-methylenetetrahydrofolate [Schirch 1982, Appaji Rao 2000, Ogawa 2000]; no: L-threonine [Schirch 1982]; no: D-serine [Schirch 1982]; enzyme transaminates D-alanine to pyruvate and pyridoxamine phosphate [Schirch 1982, Appaji Rao 2000, Ogawa 2000]; review and comparison of enzyme activity, threonine aldolase and allothreonine aldolase activity from various sources [Ogawa 2000]; L-Ser + tetrahydrofolate -> Gly + 5,10-methylenetetrahydrofolate [Szebenyi 2004]; 5,10-methylenetetrahydrofolate + glycine + H2O <=> tetrahydrofolate + L-serine [Fu 2003a]; 5,10-methenyl-tetrahydropteroyl pentaglutamate + glycine + H2O -> 5-formyl-tetrahydropteroyl pentaglutamate + L-serine [Fu 2005]; 5,10-methylenetetrahydrofolate + glycine + H2O -> tetrahydrofolate + L-serine (tetrahydrofolate-dependent SHMT activity, modeling of substrate binding, overview) [Chiba 2012]; the enzyme also exhibits tetrahydrofolate-independent aldolase activity, EC 4.1.2.5, toward beta-hydroxyamino acids, producing glycine and aldehydes [Chiba 2012]
Cofactors in Oryctolagus cuniculus: tetrahydrofolate (requirement with L-serine or L-2-methylserine as substrate) [Schirch 1980, Schirch 1968, Akhtar 1975, Schirch 1982]; tetrahydrofolate (allosteric regulation) [Schirch 1980]; pyridoxal 5'-phosphate (requirement, 4 mol per mol enzyme) [Schirch 1968, Fujioka 1969, Schirch 1982]; pyridoxal 5'-phosphate [Akhtar 1972, El-Obeid 1973, Stover 1991, Ogawa 2000, Chiba 2012]; pyridoxal 5'-phosphate (mechanism, active-site structure) [Schirch 1982]; tetrahydrofolate (mechanism) [Schirch 1982]; pyridoxal 5'-phosphate (one mol/subunit bound to the epsilon-amino group of lysine) [Appaji Rao 2000]; pyridoxal 5'-phosphate (important role in maintaining the structural integrity of the enzyme by preventing the dissociation of the enzyme into subunits, in addition to its function in catalysis) [Appaji Rao 2000]
Metals and ions in Oryctolagus cuniculus: Ca2+ (not) [Fujioka 1969]; Mg2+ (not) [Fujioka 1969]; Mn2+ (not) [Fujioka 1969]
Activators (+) in Oryctolagus cuniculus: pyridoxal 5'-phosphate [Fu 2005]
Inhibitors (-) in Oryctolagus cuniculus: Antibodies to cytosolic enzyme [Schirch 1980]; Antibodies to mitochondrial enzyme (no inhibition of cytosolic enzyme) [Schirch 1980]; L-cysteine [Schirch 1980]; L-serine (competitive to glycine) [Schirch 1980]; 2-aminoisobutyrate [Schirch 1968]; allothreonine [Schirch 1968]; aminoisobutyrate [Schirch 1968]; D-alanine [Schirch 1968, Schirch 1982]; DL-allothreonine [Schirch 1968]; glycine [Schirch 1968]; L-serine [Schirch 1968]; L-threonine [Schirch 1968]; 1,10-phenanthroline [Fujioka 1969]; DL-2-methylserine [Fujioka 1969]; EDTA (weak) [Fujioka 1969]; hydrazine [Fujioka 1969]; not: iodoacetate; not: NaN3, mono- or divalent cations, 2-mercaptoethanol, DTT; not: purine nucleoside mono-, di- and triphosphates [Fujioka 1969]; N-ethylmaleimide [Fujioka 1969]; NH2OH (weak) [Fujioka 1969]; PCMB [Fujioka 1969]; Bromopyruvate (irreversible inactivation, substrates partially protect) [Akhtar 1972]; Chloroacetaldehyde (irreversible inactivation, substrates partially protect) [Akhtar 1972]; iodoacetamide (irreversible inactivation, substrates partially protect) [Akhtar 1972]; not: chloroacetamide; not: iodoacetate [Akhtar 1972]; Glycidaldehyde (directed to C1-binding-site) [El-Obeid 1973]; inhibition kinetics [El-Obeid 1973, Stover 1991]; 5-formyltetrahydrofolate monoglutamate [Stover 1991]; 5-methyltetrahydrofolate monoglutamate [Stover 1991]; 5-Methyltetrahydrofolate triglutamate [Stover 1991]; Bromopyruvate (only cytoplasmac not mitochondrial enzyme) [Akhtar 1975]; Chloroacetaldehyde (only cytoplasmic not mitochondrial enzyme) [Akhtar 1975]; Glycidaldehyde (only cytoplasmic enzyme) [Akhtar 1975]; iodoacetamide (only cytoplasmic not mitochondrial enzyme) [Akhtar 1975]; not: N-/O-chloroacetyl and N-/O-bromoacetyl derivatives of glycine and L-serine [Akhtar 1975]; D-beta-fluoroalanine [Schirch 1982]; D-cycloserine [Schirch 1982, Appaji Rao 2000]; methyl methanethiosulfonate [Schirch 1982]; tetrahydrofolate derivatives [Schirch 1982]; 4-chloro-L-threonine [Appaji Rao 2000, Ogawa 2000]; beta-trifluoroallothreonine [Appaji Rao 2000]; beta-trifluorothreonine [Appaji Rao 2000]; substituted hydroxylamine derivates [Appaji Rao 2000]; sulfonyl fluoride triazine derivates [Appaji Rao 2000]; Thiosemicarbazide [Appaji Rao 2000]
Ki in Oryctolagus cuniculus: comparison of Ki for allothreonine and threonine [Schirch 1968]; 0.7-0.9 mM for L-serine [Schirch 1968]; 2.7 mM for DL-allothreonine [Schirch 1968]; 2.7-6.8 mM for glycine [Schirch 1968]; 13-23 mM for aminoisobutyrate [Schirch 1968]; 40-55 mM for D-alanine [Schirch 1968]; 50 mM for L-threonine [Schirch 1968]; 3.9 mM for DL-2-methylserine (soluble fraction) [Fujioka 1969]; 11.2 mM for DL-2-methylserine (mitochondrial enzyme) [Fujioka 1969]
KM in Oryctolagus cuniculus: 0.04-0.046 mM for tetrahydrofolate [Schirch 1980]; 1.4 mM for L-serine [Schirch 1980]; 0.15-0.9 mM for L-serine [Schirch 1968]; 1 mM for L-serine (mitochondrial enzyme) [Fujioka 1969]; 1.3 mM for L-serine (cytosolic enzyme) [Fujioka 1969]; pH-dependence of kinetic parameters [Schirch 1982]; 0.02 mM for tetrahydrofolate (recombinant enzyme) [Di Salvo 1998]; 0.15-0.9 mM for L-serine (recombinant enzyme) [Di Salvo 1998]; 0.8 mM for L-Ser (recombinant wild-type enzyme) [Szebenyi 2004]; 4 mM for L-Ser (mutant enzyme E75Q) [Szebenyi 2004]; 0.009 mM for tetrahydrofolate (mutant L474F) [Fu 2005]; 0.01 mM for tetrahydrofolate (wild-type) [Fu 2005]; 0.025 mM for tetrahydrofolate (mutant S394N) [Fu 2005]
kcat in Oryctolagus cuniculus: 10.5 s-1 for L-serine [Di Salvo 1998]; 14.2 s-1 for L-serine (recombinant enzyme) [Di Salvo 1998]; 0.02 s-1 for L-Ser (mutant enzyme E75Q) [Szebenyi 2004]; 10 s-1 for L-Ser (recombinant wild-type enzyme) [Szebenyi 2004]; 0.033 s-1 for tetrahydrofolate (mutant L474F, in the presence of pyridoxal phosphate) [Fu 2005]; 0.045 s-1 for tetrahydrofolate (mutant S394N, in the presence of pyridoxal phosphate) [Fu 2005]; 0.07 s-1 for tetrahydrofolate (wild-type, in the presence of pyridoxal phosphate) [Fu 2005]
Specific activity in Oryctolagus cuniculus: 2.43 µmol/min/mg [Schirch 1968]; 10 µmol/min/mg (soluble) [Fujioka 1969]; 15.5 µmol/min/mg (mitochondria) [Fujioka 1969]; review [Ogawa 2000]
Localisation in Oryctolagus cuniculus: cytoplasm [Schirch 1980, Fujioka 1969, Akhtar 1972, El-Obeid 1973, Stover 1991, Akhtar 1975, Schirch 1982, Di Salvo 1998, Appaji Rao 2000]; mitochondrion [Schirch 1980, Fujioka 1969, Akhtar 1975, Appaji Rao 2000]; comparison of cytosolic and mitochondrial forms of enzyme [Schirch 1980]; isozymes in cytosol and mitochondria [Fujioka 1969, Akhtar 1975]; immunochemically different [Fujioka 1969]; mitochondrion (matrix) [Schirch 1982]; cytosol [Fu 2003a, Fu 2005, Chiba 2012]
Source tissue in Oryctolagus cuniculus: liver [Chiba 2012]
Post-translational modification in Oryctolagus cuniculus: side-chain modification (in addition to the lysine residue involved in Schiff base formation with the PLP, other residues like arginine, histidine, cysteine and tryptophan essential for catalysis, review) [Appaji Rao 2000]
Variants in Oryctolagus cuniculus: E75L (no activity with L-Ser and tetrahydrofolate. The mutant enzyme does not catalyze the formation of 5,10-methenyl-tetrahydropteroylglutamate or N5-hydroxymethylene-tetrahydropteroylglutamate) [Szebenyi 2004]; E75Q (500fold decrease in activity with L-Ser and tetrahydrofolate compared to wild-type enzyme, the KM-value for L-allothreonine is 10fold increased compared to wild-type value, the turnover-number for reaction with L-allothreonine is 4.3fold increased compared to wild-type enzyme) [Szebenyi 2004]; L474F (shows normal values for kcat and Km for serine, shows lowered affinity (increased dissociation constant) for only the pentaglutamate form of the folate ligand, shows decreased rates of pyridoxal phosphate addition to the mutant apo enzymes to form the active holo enzymes, thermal stability of SHMT or the rate at which it converts 5,10-methenyl tetrahydropteroyl pentaglutamate to 5-formyl tetrahydropteroyl pentaglutamate not affected) [Fu 2005]; S394N (shows normal values for kcat and Km for serine, has increased dissociation constant values for both glycine and tetrahydrofolate and its pentaglutamate form compared to wild-type enzyme, shows decreased rates of pyridoxal phosphate addition to the mutant apo enzymes to form the active holo enzymes, thermal stability of SHMT or the rate at which it converts 5,10-methenyl tetrahydropteroyl pentaglutamate to 5-formyl tetrahydropteroyl pentaglutamate not affected) [Fu 2005]; E75L (site-directed mutagenesis, mutation of a substrate binding residue, the mutant retains tetrahydrofolate-independent aldolase activity) [Chiba 2012]; E75Q (site-directed mutagenesis, mutation of a substrate binding residue, the mutant retains tetrahydrofolate-independent aldolase activity) [Chiba 2012]
Subunits in Oryctolagus cuniculus: homotetramer (4 * 53000, SDS-PAGE) [Schirch 1980]; homotetramer [Schirch 1982]; homotetramer (actually a dimer of dimers) [Appaji Rao 2000]; homotetramer (review) [Ogawa 2000]
Molecular weight in Oryctolagus cuniculus: 53000 Da (4 * 53000, SDS-PAGE) [Schirch 1980]; 215000 Da (gel filtration, amino acid composition) [Schirch 1980]; 170000 Da (mitochondria, sedimentation equilibrium centrifugation) [Fujioka 1969]; 185000 Da (soluble, high speed sedimentation equilibrium centrifugation) [Fujioka 1969]; review [Ogawa 2000]
pH optimum in Oryctolagus cuniculus: 7.3 [Fujioka 1969]
pH range in Oryctolagus cuniculus: 6-8.5 (cytosol: about 60% of maximal activity at pH 6, about 70% at 8.5, mitochondria: about 40% of maximal activity at pH 6.0 and 8.5) [Fujioka 1969]
pH stability in Oryctolagus cuniculus: 5.8-8.5 (stable, rabbit cytosol) [Schirch 1982]
Thermal stability in Oryctolagus cuniculus: 30 °C (several h, pH 5.8-8.5, cytosol) [Schirch 1982]
Storage in Oryctolagus cuniculus: 5°C, precipitation after several days [Fujioka 1969]; frozen, several months at pH 7.3 [Schirch 1982]
Crystal structure in Oryctolagus cuniculus: mitochondrial enzyme [Schirch 1980, Fujioka 1969]; hanging-drop vapour diffusion technique. Crystals of both mutants, E75L and E75Q are obtained by mixing 0.003v ml of an enzyme solution (34-44 mg/ml in 20 mM potassium phosphate, pH 7.3, with 1 mM dithiothreitol) with an equal volume of reservoir solution. The reservoir solution for E75L rcSHMT consists of 50 mM potassium phosphate, pH 6.6, 8.5-9.1% PEG 8000, and 100 mM KCl. For E75Q rcSHMT the reservoir solution consists of 15 mM potassium 2-(N-morpholino)ethanesulfonate, pH 6.4, 8.5-10% PEG 4000, and 30 mM KCl. Serine complexes are formed by adding 0.00025 ml of 250 mM L-serine directly to the drop [Szebenyi 2004]; crystal structure at 2.7 A resolution of the recombinant enzyme with active-site bound 5-formyl-tetrahydropteroylglutamate is obtained by soaking unliganded crystals of of the recombinant enzyme in 5-formyl-tetrahydropteroylglutamate, the conformation of the pteridine ring and its interactions with the enzyme differ slightly from those observed in complexes of the monoglutamate cofactor [Fu 2003a]
Cloning in Oryctolagus cuniculus: expression in Escherichia coli [Di Salvo 1998]; mutations introduced into the cDNA for rabbit cytosolic SHMT and expressed from an Escherichia coli expression system [Fu 2005]
Purification in Oryctolagus cuniculus: by ammonium sulfate precipitation and gel filtration, more than 95% pure [Fu 2005]
Application in Oryctolagus cuniculus: medicine (enzyme is a potential target for cancer chemotherapy) [Appaji Rao 2000, Ogawa 2000]
Names used in Oryctolagus cuniculus: SHMT [Szebenyi 2004, Fu 2003a, Fu 2005, Siglioccolo 2010, Chiba 2012]; serine hydroxymethyltransferase [Fu 2005, Siglioccolo 2010, Chiba 2012]

Protein in Ovis aries: studied in [Manohar 1982, Manohar 1984, Schirch 1982, Jagath-Reddy 1995, Brahatheeswaran 1996, Appaji Rao 2000, Talwar 2000a, Talwar 2000b, Rao 2000, Ogawa 2000, Jala 2003a, Jala 2003b, Lewis 2005, Chiba 2012]
Reaction and mechanism in Ovis aries: 5,10-methylenetetrahydrofolate + glycine + H2O = tetrahydrofolate + L-serine (mechanism) [Manohar 1984, Schirch 1982, Rao 2000, Ogawa 2000]; 5,10-methylenetetrahydrofolate + glycine + H2O = tetrahydrofolate + L-serine (stereochemistry) [Schirch 1982]; 5,10-methylenetetrahydrofolate + glycine + H2O = tetrahydrofolate + L-serine (enzyme exhibits threonine aldolase activity (EC 4.1.2.5), but the two enzymes are distinct) [Ogawa 2000]
Natural substrates and products in Ovis aries: L-serine + tetrahydrofolate -> glycine + 5,10-methylenetetrahydrofolate + H2O (may play important role in central nervous system) [Schirch 1982]; L-serine + tetrahydrofolate -> glycine + 5,10-methylenetetrahydrofolate + H2O (enzyme is a component of thymidylate cycle) [Jagath-Reddy 1995]; L-serine + tetrahydrofolate -> glycine + 5,10-methylenetetrahydrofolate + H2O (enzyme plays a pivotal role in channelling metabolites between amino acid and nucleotide metabolism) [Appaji Rao 2000]; L-serine + tetrahydrofolate -> glycine + 5,10-methylenetetrahydrofolate + H2O [Rao 2000, Ogawa 2000]; L-Ser + tetrahydrofolate -> Gly + 5,10-methylenetetrahydrofolate (placental conversion of serine to glycine is a major source of fetal glycine) [Lewis 2005]; 5,10-methylenetetrahydrofolate + glycine + H2O -> tetrahydrofolate + L-serine [Chiba 2012]
Substrates and products in Ovis aries: L-serine + tetrahydrofolate -> glycine + 5,10-methylenetetrahydrofolate + H2O [Manohar 1982, Manohar 1984, Talwar 2000a, Talwar 2000b]; alpha-methylserine + tetrahydrofolate -> D-alanine + 5,10-methylenetetrahydrofolate [Schirch 1982, Appaji Rao 2000, Ogawa 2000]; L-serine + tetrahydrofolate <=> glycine + 5,10-methylenetetrahydrofolate + H2O [Schirch 1982, Jagath-Reddy 1995, Appaji Rao 2000]; no: L-threonine [Schirch 1982]; no: D-serine [Schirch 1982]; enzyme transaminates D-alanine to pyruvate and pyridoxamine phosphate [Schirch 1982, Appaji Rao 2000, Talwar 2000b, Ogawa 2000]; enzyme catalyzes the pyridoxal 5'-phosphate dependent reversible cleavage of 3-hydroxy-alpha-amino acids [Talwar 2000a, Talwar 2000b, Rao 2000]; mutant enzyme H230Y catalyses oxidation of NADH, not wild type enzyme, H230A, H230F, H230N [Talwar 2000b]; enzyme catalyses the racemization of D- and L-alanine [Talwar 2000b]; review and comparison of enzyme activity, threonine aldolase and allothreonine aldolase activity from various sources [Ogawa 2000]; L-Ser + tetrahydrofolate -> Gly + 5,10-methylenetetrahydrofolate [Jala 2003a]; 5,6,7,8-tetrahydrofolate + L-Ser <=> 5,10-methylenetetrahydrofolate + glycine + H2O [Jala 2003b]; 5,10-methylenetetrahydrofolate + glycine + H2O -> tetrahydrofolate + L-serine (tetrahydrofolate-dependent SHMT activity, modeling of substrate binding, overview) [Chiba 2012]; the enzyme also exhibits THF-independent aldolase activity, EC 4.1.2.5, toward beta-hydroxyamino acids, producing glycine and aldehydes [Chiba 2012]
Cofactors in Ovis aries: pyridoxal 5'-phosphate [Manohar 1984, Talwar 2000b, Rao 2000, Ogawa 2000, Chiba 2012]; pyridoxal 5'-phosphate (requirement, 4 mol per mol enzyme) [Schirch 1982]; pyridoxal 5'-phosphate (mechanism, active-site structure) [Schirch 1982]; tetrahydrofolate (requirement with L-serine or L-2-methylserine as substrate) [Schirch 1982]; tetrahydrofolate (mechanism) [Schirch 1982]; pyridoxal 5'-phosphate (important role in maintaining the structural integrity of the enzyme by preventing the dissociation of the enzyme into subunits, in addition to its function in catalysis) [Brahatheeswaran 1996, Appaji Rao 2000, Talwar 2000a]; pyridoxal 5'-phosphate (one mol/subunit bound to the epsilon-amino group of lysine) [Appaji Rao 2000]; pyridoxal 5'-phosphate (one mol per subunit) [Talwar 2000a]; pyridoxal 5'-phosphate (dimeric form of some mutant enzymes contains no pyridoxal 5'-phosphate) [Jala 2003a]
Inhibitors (-) in Ovis aries: Cibacron blue F3GA (complete inhibition, NAD(H) protects, reversible by tetrahydrofolate) [Manohar 1982]; D-cycloserine [Manohar 1982, Schirch 1982, Appaji Rao 2000]; NAD+ (negative effector) [Manohar 1982]; D-cycloserine (interaction extreme rapidly and irreversible) [Manohar 1984]; inhibition kinetics [Manohar 1984]; D-alanine [Schirch 1982, Jagath-Reddy 1995]; D-beta-fluoroalanine [Schirch 1982]; methyl methanethiosulfonate [Schirch 1982]; tetrahydrofolate derivatives [Schirch 1982]; 4-chloro-L-threonine [Appaji Rao 2000, Ogawa 2000]; beta-trifluorothreonine [Appaji Rao 2000]; substituted hydroxylamine derivates [Appaji Rao 2000]; sulfonyl fluoride triazine derivates [Appaji Rao 2000]
KM in Ovis aries: pH-dependence of kinetic parameters [Schirch 1982]; 0.82 mM for tetrahydrofolate (recombinant enzyme) [Jagath-Reddy 1995]; 1 mM for L-serine (recombinant enzyme) [Jagath-Reddy 1995]; 0.9 mM for tetrahydrofolate [Talwar 2000a]; 1 mM for L-serine [Talwar 2000a, Rao 2000]; 2.1 mM for tetrahydrofolate (mutant enzyme) [Talwar 2000a]; 4 mM for L-serine (mutant enzyme) [Talwar 2000a]; 0.15-0.9 mM for L-serine (mutant enzyme Y82F) [Rao 2000]; 1.5 mM for L-serine (mutant enzyme E74Q) [Rao 2000]; 1 mM for L-Ser (pH 7.4, 37°C, wild-type enzyme) [Jala 2003b]; 1.3 mM for L-Ser (pH 7.4, 37°C, mutant enzyme S52A) [Jala 2003b]; 5.2 mM for L-Ser (pH 7.4, 37°C, mutant enzyme R262A) [Jala 2003b]; 11.2 mM for L-Ser (pH 7.4, 37°C, mutant enzyme S52C) [Jala 2003b]
kcat in Ovis aries: 0.7 s-1 for L-serine (mutant enzyme) [Talwar 2000a]; 4.2 s-1 for L-serine [Talwar 2000a]; 0.01 s-1 for L-serine (mutant enzyme E74Q) [Rao 2000]; 0.0967 s-1 for L-serine (mutant enzyme Y82F) [Rao 2000]; 4.1 s-1 for L-serine [Rao 2000]; 0.2 s-1 for L-Ser (pH 7.4, 37°C, mutant enzyme S52C) [Jala 2003b]; 0.7 s-1 for L-Ser (pH 7.4, 37°C, mutant enzyme S52A) [Jala 2003b]; 0.8 s-1 for L-Ser (pH 7.4, 37°C, mutant enzyme R262A) [Jala 2003b]; 4.2 s-1 for L-Ser (pH 7.4, 37°C, wild-type enzyme) [Jala 2003b]
Specific activity in Ovis aries: 0.02 µmol/min/mg (crude extract) [Jagath-Reddy 1995]; 0.6 µmol/min/mg (recombinant enzyme, crude extract) [Jagath-Reddy 1995]; 3.2 µmol/min/mg (purified recombinant enzyme) [Jagath-Reddy 1995]; 0.6 µmol/min/mg (mutant enzyme) [Talwar 2000a]; 4.3 µmol/min/mg [Talwar 2000a]; 0.52 µmol/min/mg (mutant enzyme) [Talwar 2000b]; 4.8 µmol/min/mg [Talwar 2000b]; 0.012 µmol/min/mg (mutant enzyme E74Q) [Rao 2000]; 0.16 µmol/min/mg (mutant enzyme Y82F) [Rao 2000]; 4.2 µmol/min/mg [Rao 2000]; review [Ogawa 2000]
Localisation in Ovis aries: cytoplasm [Manohar 1982, Schirch 1982, Jagath-Reddy 1995, Appaji Rao 2000]; mitochondrion (matrix) [Schirch 1982]; mitochondrion [Appaji Rao 2000]; cytosol [Jala 2003a, Jala 2003b, Chiba 2012]
Source tissue in Ovis aries: liver [Jala 2003a, Jala 2003b, Chiba 2012]; placenta (activity per gram of placenta increases 2.1fold between midgestation and term) [Lewis 2005]
Variants in Ovis aries: P297R (85-90% loss of enzyme activity) [Talwar 2000a]; H230Y (90% loss of enzyme activity, confers ability to oxidize NADH) [Talwar 2000b]; E74K (specific activities drastically reduced with serine as substrate, but D-alanine transamination and allothreonine cleavage at rates comparable with wild-type enzyme) [Rao 2000]; E74Q (specific activities drastically reduced with serine as substrate, but D-alanine transamination and allothreonine cleavage at rates comparable with wild type enzyme) [Rao 2000]; Y82F (95% loss of activity, kcat and Km decreased, a role in stabilizing the quinonoid intermediate) [Rao 2000]; C203S (no loss of activity) [Jala 2003a]; D227N (nearly complete loss of activity, enzyme exists as dimer) [Jala 2003a]; H304A (nearly complete loss of activity, enzyme exists as dimer) [Jala 2003a]; H306A (partial loss of activity, 60% of the enzyme exists as dimer) [Jala 2003a]; H356A (partial loss of activity, 80% of the enzyme exists as dimer) [Jala 2003a]; K71Q (nearly complete loss of activity, enzyme exists as dimer) [Jala 2003a]; R80A (nearly complete loss of activity, enzyme exists as dimer) [Jala 2003a]; R98A (mutant enzyme is present in the insoluble fraction) [Jala 2003a]; S202C (partial loss of activity, 55% of the enzyme exists as dimer) [Jala 2003a]; W110A (mutant enzyme is present in the insoluble fraction) [Jala 2003a]; W110F (no loss of activity) [Jala 2003a]; Y72F (partial loss of activity, 30% of the enzyme exists as dimer) [Jala 2003a]; Y81F (20% of the enzyme exists as dimer) [Jala 2003a]; R262A (KM-value for L-Ser is 5.2fold higher than the wild-type value, the turnover-number is 5.25fold lower than the wild-type value, no transamination reaction with D-Ala, reaction with L-allo-Thr is 20fold decreased compared to wild-type value. L-Ser is unable to enhance the thermal stability as it does in wild-type enzyme) [Jala 2003b]; S52A (KM-value for L-Ser is 1.3fold higher than the wild-type value, the turnover-number is 6fold lower than the wild-type value, transamination reaction with D-Ala is 20% of the wild-type activity, reaction with L-allo-Thr is 15% of the wild-type activity. L-Ser is unable to enhance the thermal stability as it does in wild-type enzyme) [Jala 2003b]; S52C (KM-value for L-Ser is 11.2fold higher than the wild-type value, the turnover-number is 21fold lower than the wild-type value, no transamination reaction with D-Ala, no reaction with L-allo-Thr. L-Ser is unable to enhance the thermal stability as it does in wild-type enzyme) [Jala 2003b]
Variants in Ovis aries: E74Q (site-directed mutagenesis, mutation of a substrate binding residue, the mutant retains tetrahydrofolate-independent aldolase activity) [Chiba 2012]; H147N (site-directed mutagenesis, mutation of a substrate binding residue, the mutant retains tetrahydrofolate-independent aldolase activity) [Chiba 2012]
Subunits in Ovis aries: homotetramer [Schirch 1982, Talwar 2000a]; homotetramer (4 * 53000, SDS-PAGE) [Jagath-Reddy 1995]; dimer [Appaji Rao 2000]; homotetramer (actually a dimer of dimers) [Appaji Rao 2000]; dimer (removal of the bound pyridoxal 5'-phosphate from the mutant tetrameric enzyme leads to dissociation to a dimer) [Talwar 2000a, Rao 2000]; homotetramer (4 * 53000, mutant enzyme) [Rao 2000]; homotetramer (review) [Ogawa 2000]; tetramer (4 * 53000, wild-type enzyme and mutant enzymes C203F and W110F, SDS-PAGE) [Jala 2003a]; tetramer (4 * 53000, SDS-PAGE) [Jala 2003b]
Molecular weight in Ovis aries: 210000 Da (gel filtration) [Manohar 1982, Jala 2003a, Jala 2003b]; 53000 Da (4 * 53000, SDS-PAGE) [Jagath-Reddy 1995, Jala 2003b]; 130000 Da (apoenzyme, peak 2, gel filtration) [Brahatheeswaran 1996]; 200000 Da (holoenzyme, apoenzyme: peak 1, gel filtration) [Brahatheeswaran 1996]; 213000 Da (gel filtration) [Brahatheeswaran 1996]; 210000 Da (wild-type and mutant enzyme, gelfiltation) [Talwar 2000a]; 53000 Da (4 * 53000, mutant enzyme) [Rao 2000]; 220000 Da (mutant enzyme) [Rao 2000]; review [Ogawa 2000]; 53000 Da (4 * 53000, wild-type enzyme and mutant enzymes C203F and W110F, SDS-PAGE) [Jala 2003a]
Temperature optimum in Ovis aries: 60 °C [Manohar 1982]
Temperature range in Ovis aries: thermograms of enzyme and mutant enzyme in the absence and presence of L-serine [Rao 2000]
pH stability in Ovis aries: 7.2-8.3 (stable, at pH 8.55: loss of activity, tetrameric holoenzyme dissociates into the dimeric form, at pH 9.3: complete dissociation) [Brahatheeswaran 1996]
Thermal stability in Ovis aries: 60 °C (subunit interactions retained) [Manohar 1982]; 52 °C (apoenzyme, absence of pyridoxal 5'-phosphate) [Brahatheeswaran 1996]; 58 °C (holoenzyme) [Brahatheeswaran 1996]; Tm of wild-type and mutant enzyme: 54°C, in the presence of serine Tm of wild-type enzyme: 63°C [Talwar 2000a]; L-serine increases the thermal stability [Talwar 2000a, Rao 2000]; Tm: 55°C, increased to 65°C in the presence of L-serine, Tm: 68°C mutant enzyme Y82F in the presence of serine [Rao 2000]; 55 °C (Tm-value for wild-type enzyme and mutant enzymes R262A, S52C and S52A without ligands or with Gly as ligand. Tm-value for mutant enzymes mutant enzymes R262A, S52C and S52A with L-Ser as ligand) [Jala 2003b]; 68 °C (Tm-value for wild-type enzyme with L-Ser as ligand) [Jala 2003b]
Cloning in Ovis aries: expression in Escherichia coli [Jagath-Reddy 1995, Talwar 2000a, Talwar 2000b, Rao 2000]; wild-type and mutant enzymes S52A, S52C and R262A are overexpressed in Escherichia coli [Jala 2003b]
Purification in Ovis aries: recombinant enzyme [Jagath-Reddy 1995]
Application in Ovis aries: medicine (enzyme is a potential target for cancer chemotherapy) [Appaji Rao 2000, Rao 2000, Ogawa 2000]
Names used in Ovis aries: SHMT [Jala 2003b, Lewis 2005, Chiba 2012]; serine hydroxymethyltransferase [Chiba 2012]

References:
[Manohar 1982] Manohar, R.; Ramesh, K.S.; Rao, N.A. Purification, physicochemical and regulatory properties of serine hydroxymethyltransferase from sheep liver (1982), J. Biosci., 4, 31-50.
[Schirch 1980] Schirch, L.; Peterson, D. Purification and properties of mitochondrial serine hydroxymethyltransferase (1980), J. Biol. Chem., 255, 7801-7806.
[Schirch 1968] Schirch, L.; Gross, T. Serine transhydroxymethylase. Identification as the threonine and allothreonine aldolases (1968), J. Biol. Chem., 243, 5651-5655.
[Fujioka 1969] Fujioka, M. Purification and properties of serine hydroxymethylase from soluble and mitochondrial fractions of rabbit liver (1969), Biochim. Biophys. Acta, 185, 338-349.
[Akhtar 1972] Akhtar, M.; El-Obeid, H.A. Interaction of serine transhydroxymethylase and threonine aldolase activities (1972), Biochim. Biophys. Acta, 791, 791-799.
[El-Obeid 1973] El-Obeid, H.A.; Akhtar, M. Glycidaldehyde, an inhibitor directed towards the C1-units-binding site of serine transhydoxymethylase (1973), Biochem. Soc. Trans., 1, 1274-1276.
[Manohar 1984] Manohar, R.; Rao, A.G.A.; Rao, N.A. Kinetic mechanism of the interaction of D-cycloserine with serine hydroxymethyltransferase (1984), Biochemistry, 23, 4116-4122.
[Stover 1991] Stover, P.; Schirch, V. 5-Formyltetrahydrofolate polyglutamates are slow tight binding inhibitors of serine hydroxymethyltransferase (1991), J. Biol. Chem., 266, 1543-1550.
[Akhtar 1975] Akhtar, M.; El-Obeida, H.A.; Jordan, P.M. Mechanistic, inhibitory and stereochemical studies on cytoplasmic and mitochondrial serine transhydorxymethylases (1975), Biochem. J., 145, 159-168.
[Schirch 1982] Schirch, L. Serine hydroxymethyltransferase (1982), Adv. Enzymol. Relat. Areas Mol. Biol., 53, 83-112.
[Di Salvo 1998] Di Salvo, M.L.; Delle Fratte, S.; De Biase, D.; Bossa, F.; Schirch, V. Purification and characterization of recombinant rabbit cytosolic serine hydroxymethyltransferase (1998), Protein Expr. Purif., 13, 177-183.
[Jagath-Reddy 1995] Jagath-Reddy, J.; Ganesan, K.; Savithri, H.S.; Datta, A.; Rao, N.A. cDNA cloning, overexpression in Escherichia coli, purification and characterization of sheep liver cytosolic serine hydroxymethyltransferase (1995), Eur. J. Biochem., 230, 533-537.
[Brahatheeswaran 1996] Brahatheeswaran, B.; Prakash, V.; Savithri, H.S.; Rao, N.A. Interaction of sheep liver apo-serine hydroxymethyltransferase with pyridoxal-5'-phosphate: a physicochemical, kinetic, and thermodynamic study (1996), Arch. Biochem. Biophys., 330, 363-372.
[Appaji Rao 2000] Appaji Rao, N.; Talwar, R.; Savithri, H.S. Molecular organization, catalytic mechanism and function of serine hydroxymethyltransferase - a potential target for cancer chemotherapy (2000), Int. J. Biochem. Cell Biol., 32, 405-416.
[Talwar 2000a] Talwar, R.; Leelavathy, V.; Rao, J.V.K.; Rao, N.A.; Savithri, H.S. Role of Pro-297 in the catalytic mechanism of sheep liver serine hydroxymethyltransferase (2000), Biochem. J., 350, 849-853.
[Talwar 2000b] Talwar, R.; Appaji Rao, N.; Savithri, H.S. A change in reaction specificity of sheep liver serine hydroxymethyltransferase: induction of NADH oxidation upon mutation of His230 to Tyr (2000), Eur. J. Biochem., 267, 929-934.
[Rao 2000] Rao, J.V.K.; Prakash, V.; Appaji Rao, N.; Savithri, H.S. The role of Glu74 and Tyr82 in the reaction catalyzed by sheep liver cytosolic serine hydroxymethyltransferase (2000), Eur. J. Biochem., 267, 5967-5976.
[Ogawa 2000] Ogawa, H.; Gomi, T.; Fujioka, M. Serine hydroxymethyltransferase and threonine aldolase: are they identical? (2000), Int. J. Biochem. Cell Biol., 32, 289-301.
[Jala 2003a] Jala, V.R.; Appaji Rao, N.; Savithri, H.S. Identification of amino acid residues, essential for maintaining the tetrameric structure of sheep liver cytosolic serine hydroxymethyltransferase, by targeted mutagenesis (2003), Biochem. J., 369, 469-476.
[Szebenyi 2004] Szebenyi, D.M.; Musayev, F.N.; di Salvo, M.L.; Safo, M.K.; Schirch, V. Serine hydroxymethyltransferase: role of Glu75 and evidence that serine is cleaved by a retroaldol mechanism (2004), Biochemistry, 43, 6865-6876.
[Jala 2003b] Jala, V.R.; Ambili, M.; Prakash, V.; Rao, N.A.; Savithri, H.S. Disruption of distal interactions of Arg262 and of substrate binding to Ser52 affect catalysis of sheep liver cytosolic serine hydroxymethyltransferase (2003), Indian J. Biochem. Biophys., 40, 226-237.
[Fu 2003a] Fu, T.F.; Scarsdale, J.N.; Kazanina, G.; Schirch, V.; Wright, H.T. Location of the pteroylpolyglutamate-binding site on rabbit cytosolic serine hydroxymethyltransferase (2003), J. Biol. Chem., 278, 2645-2653.
[Lewis 2005] Lewis, R.M.; Godfrey, K.M.; Jackson, A.A.; Cameron, I.T.; Hanson, M.A. Low serine hydroxymethyltransferase activity in the human placenta has important implications for fetal glycine supply (2005), J. Clin. Endocrinol. Metab., 90, 1594-1598.
[Fu 2005] Fu, T.F.; Hunt, S.; Schirch, V.; Safo, M.K.; Chen, B.H. Properties of human and rabbit cytosolic serine hydroxymethyltransferase are changed by single nucleotide polymorphic mutations (2005), Arch. Biochem. Biophys., 442, 92-101.
[Siglioccolo 2010] Siglioccolo, A.; Bossa, F.; Pascarella, S. Structural adaptation of serine hydroxymethyltransferase to low temperatures (2010), Int. J. Biol. Macromol., 46, 37-46.
[Chiba 2012] Chiba, Y.; Terada, T.; Kameya, M.; Shimizu, K.; Arai, H.; Ishii, M.; Igarashi, Y. Mechanism for folate-independent aldolase reaction catalyzed by serine hydroxymethyltransferase (2012), FEBS J., 279, 504-514.